Glycolysis in Synechococcus sp. (strain RCC307)

Class: Carbohydrate degradation

Sub-pathway: D-glyceraldehyde 3-phosphate from glycerone phosphate
Step 1 of 1: Triosephosphate isomerase, gene tpiA (SynRCC307_0974), UniProt A5GSL8, EC 5.3.1.1
  D-glyceraldehyde 3-phosphate = dihydroxyacetone phosphate [RHEA:18585]
  Location: Cytoplasm
  Function: Involved in the gluconeogenesis. Catalyzes stereospecifically the conversion of dihydroxyacetone phosphate (DHAP) to D-glyceraldehyde-3-phosphate (G3P).
  Evidence for the pathway: by sequence model

Sub-pathway: pyruvate from D-glyceraldehyde 3-phosphate
Step 2 of 5: Phosphoglycerate kinase, gene pgk (SynRCC307_2229), UniProt A5GW73, EC 2.7.2.3
  (2R)-3-phosphoglycerate + ATP = (2R)-3-phospho-glyceroyl phosphate + ADP [RHEA:14801]
  Location: Cytoplasm
  Evidence for the pathway: by sequence model
